Possible Homo sapiens genes, matched automatically to the figure's text: TLR4, NOX4, NOX1, CD14, RAC1, MYD88, IRAK1, TRAF2, TRAF6, DUSP1, EGR1, IL1B, TRADD

Caption: Signaling pathways involved in exacerbating oxidative damage and liver injury. Lipopolysaccharide, alcohol and extracellular reactive oxygen species (ROS) are all capable of activating toll-like receptor 4 leading to myeloid differentiation primary response 88 (MyD88) activation. MyD88 association with interleukin-1 receptor-associated kinase 1-4 results in activation of the tumor necrosis factor receptor-associated factor 6/transforming growth factor beta-activated kinase 1 complex, which activates MAPKs c-Jun N-terminal kinase, p38 and extracellular signal-regulated protein kinase, facilitating transcription factors activator protein 1 and early growth response protein 1 to translocate to the nucleus and upregulate pro-inflammatory mediators. Tumor necrosis factor receptor-associated factor 6/transforming growth factor beta-activated kinase 1-mediated phosphorylation of the IKKα-β-γ complex leads to IκB phosphorylation and nuclear factor κB (NF-κB) translocation to the nucleus to upregulate pro-inflammatory cytokines. MyD88 signaling also activates NADPH oxidase 4 to produces ROS. ROS are also produced by the NADPH oxidase 1/ras-related C3 botulinum toxin substrate 1 complex which is activated upstream by tumour necrosis factor alpha interacting with tumour necrosis factor alpha receptor type 1, at the cell surface, which activates complex I. ROS upregulate NF-κB translocation to the nucleus through IκB phosphorylation, nuclear factor κB inducing kinase activation and indirect protein kinase B activation. At high concentrations, ROS inhibit NF-κB activation through inhibition of IκB phosphorylation and S-glutathionylation of IKKβ. ROS inhibit dual specificity protein phosphatase 1 and thioredoxin to further upregulate the c-Jun N-terminal kinase pathway. ROS inactivation of phosphatase and tensin homolog facilitates phosphoinositide 3-kinase to produce protein kinase B, which elevates ROS levels via increased oxygen consumption, and inactivates forkhead box protein O and downstream antioxidant expression. AKT: Protein kinase B; AP-1: Activator protein 1; ASK1: Apoptosis signal-regulating kinase 1; DUSP1: Dual specificity protein phosphatase 1; Egr-1: Early growth response protein 1; ERK: Extracellular signal-regulated protein kinase; FOXO: Forkhead box protein O; IAP: Inhibitor of apoptosis; IFN: Interferon; IL: Interleukin; IRAK: Interleukin-1 receptor-associated kinase 1; JNK: C-Jun N-terminal kinase; LPS: Lipopolysaccharide; MEKK1: Mitogen-activated protein kinase kinase kinase 1; MyD88: Myeloid differentiation primary response 88; NF-κB: Nuclear factor κB; NIK: Nuclear factor κB inducing kinase; NOX: NADPH oxidase; MnSOD: Manganese-dependent superoxide dismutase; PI3K: Phosphoinositide 3-kinase; PTEN: Phosphatase and tensin homolog; Rac1: Ras-related C3 botulinum toxin substrate 1; ROS: Reactive oxygen species; TAK1: Transforming growth factor beta-activated kinase 1; TLR4: Toll-like receptor 4; TNF-α: Tumour necrosis factor alpha; TNFR1: Tumour necrosis factor alpha receptor 1; TRADD: Tumour necrosis factor alpha receptor 1-associated death domain protein; TRAF: Tumor necrosis factor receptor-associated factor; TRIF: TIR-domain-containing adapter-inducing interferon-β; TRX: Thioredoxin; TXNIP: Thioredoxin-interacting protein.
Paper: Oxidative stress in alcohol-related liver disease. Huey K Tan, et al. World J Hepatol. 2020 Jul 27;12(7):332-349. PMC7407918, F3
Pathway figure: Signaling pathways involved in exacerbating oxidative damage and liver injury
